Investigational Drug Treatments for Triple-Negative Breast Cancer
Investigational Drug Treatments for Triple-Negative Breast Cancer. Christos Damaskos, et al. J Pers Med. 2021 Jul;11(7):652. PMC8303312, F3

PI3K/Akt/mTOR pathway as a therapeutic target against triple-negative breast cancer.

Candidate Homo sapiens genes, from OCR of the figure and alias matching: ANGPT1, ANGPT2, ANGPT4, AREG, BDNF, CSF1, EFNA1, EFNA2, EFNA3, EFNA4, EFNA5, EGF, EREG, FGF1, FGF10, FGF16, FGF17, FGF18, FGF19, FGF2, FGF20, FGF21, FGF22, FGF23, FGF3, FGF4, FGF5, FGF6, FGF7, FGF8, FGF9, FLT3LG, HGF, IGF1, IGF2, INS, KITLG, NGF, NTF3, NTF4, PDGFA, PDGFB, PDGFC, PDGFD, PGF, TGFA, VEGFA, VEGFB, VEGFC, VEGFD, PIK3CA, PIK3CB, PIK3CD, PIK3CG, PIK3R3, PIK3R4, PIK3R5, PIK3R6, PIK3R1, PIK3R2, MTOR, AKT1, AKT2, AKT3, PCK1
